Stra6 (MGI:MGI:107742)
GO-CAM causal activity model. Organism: Mus musculus.

Annotated activities:
- Stra6 acts causally upstream of or within retinol transport [PMID 23105095]
- Stra6 acts causally upstream of or within positive regulation of receptor signaling pathway via JAK-STAT [PMID 23839944]
- Stra6 acts causally upstream of or within retinol transport (occurs in eye; occurs in retinal pigment epithelial cell) [PMID 23839944]
- Stra6 has protein binding; input Rbp4 [PMID 23105095]
Other statements:
- Stra6 (located in plasma membrane) [PMID 23105095]